FMN biosynthesis: steps and enzymes across species

Class: Cofactor biosynthesis. Curated in 88 organisms.

Sub-pathway: FMN from riboflavin (ATP route)
Step 1 of 1:
- Riboflavin kinase (EC 2.7.1.26), 22 proteins: riboflavin + ATP = FMN + ADP + H(+)
- Bifunctional riboflavin kinase/FMN adenylyltransferase (EC 2.7.1.26, 2.7.7.2), 14 proteins: riboflavin + ATP = FMN + ADP + H(+); FMN + ATP + H(+) = FAD + diphosphate
- Putative bifunctional riboflavin kinase/FMN adenylyltransferase (EC 2.7.1.26, 2.7.7.2), 2 proteins: riboflavin + ATP = FMN + ADP + H(+); FMN + ATP + H(+) = FAD + diphosphate
- Bifunctional riboflavin kinase/FMN phosphatase (EC 3.1.3.102, 2.7.1.26), 1 protein: riboflavin + ATP = FMN + ADP + H(+); FMN + H2O = riboflavin + phosphate
- Trifunctional protein RibF/MnmA (EC 2.7.7.2, 2.7.1.26, 2.8.1.13), 1 protein: riboflavin + ATP = FMN + ADP + H(+); FMN + ATP + H(+) = FAD + diphosphate; S-sulfanyl-L-cysteinyl-[protein] + uridine(34) in tRNA + AH2 + ATP = 2-thiouridine(34) in tRNA + L-cysteinyl-[protein] + A + AMP + diphosphate + H(+)
- Putative riboflavin kinase (EC 2.7.1.26), 1 protein: riboflavin + ATP = FMN + ADP + H(+)

Sub-pathway: FMN from riboflavin (CTP route)
Step 1 of 1:
- Riboflavin kinase (EC 2.7.1.161), 47 proteins: riboflavin + CTP = CDP + FMN + H(+)
